# Potassium-transporting ATPase A chain (kdpA, PA1633); also called ATP phosphohydrolase [potassium-transporting] A chain, Potassium-binding and translocating subunit A, Potassium-translocating ATPase A chain

Organism: Pseudomonas aeruginosa PAO1
Location: Cell inner membrane; Multi-pass membrane protein
General function: Involved in potassium-transporting ATPase activity
Specific function: One of the components of the high-affinity ATP-driven potassium transport (or KDP) system, which catalyzes the hydrolysis of ATP coupled with the exchange of hydrogen and potassium ions

## Metabolites
Adenosine triphosphate; ADP; Hydrogen ion; Inorganic phosphate; Phosphate; Potassium; Water

## Gene Ontology
Component: cell part; membrane; plasma membrane
Function: cation transmembrane transporter activity; inorganic cation transmembrane transporter activity; ion transmembrane transporter activity; monovalent inorganic cation transmembrane transporter activity; potassium ion transmembrane transporter activity; potassium-transporting ATPase activity; substrate-specific transmembrane transporter activity; transmembrane transporter activity; transporter activity
Process: cation transport; establishment of localization; ion transport; monovalent inorganic cation transport; potassium ion transport; transport